Tyrosine, Tryptophan, and Phenylalanine Metabolism in Mycobacterium tuberculosis H37Rv
Subsystem of iEK1008, a genome-scale metabolic model of Mycobacterium tuberculosis H37Rv. It holds 19 reactions and 18 genes.

1. 3-deoxy-D-arabino-heptulosonate 7-phosphate synthetase, EC 2.5.1.54
   D-Erythrose 4-phosphate + H2O + Phosphoenolpyruvate -> 2-Dehydro-3-deoxy-D-arabino-heptonate 7-phosphate + Phosphate  (cytosol)
   Genes: aroG [Rv2178c]

2. 3-dehydroquinate synthase, EC 4.2.3.4
   2-Dehydro-3-deoxy-D-arabino-heptonate 7-phosphate -> 3-Dehydroquinate + Phosphate  (cytosol)
   Genes: aroB [Rv2538c]

3. 3-dehydroquinate dehydratase, irreversible, EC 4.2.1.10
   3-Dehydroquinate <-> 3-Dehydroshikimate + H2O  (cytosol)
   Genes: aroD [Rv2537c]

4. Shikimate dehydrogenase, EC 1.1.1.25, 1.1.1.282
   3-Dehydroshikimate + H+ + Nicotinamide adenine dinucleotide phosphate - reduced <-> Nicotinamide adenine dinucleotide phosphate + Shikimate  (cytosol)
   Genes: aroE [Rv2552c]

5. Shikimate kinase, EC 2.7.1.71
   ATP + Shikimate -> ADP + H+ + Shikimate 5-phosphate  (cytosol)
   Genes: aroK [Rv2539c]

6. 3-phosphoshikimate 1-carboxyvinyltransferase, EC 2.5.1.19
   Phosphoenolpyruvate + Shikimate 5-phosphate -> 5-O-(1-Carboxyvinyl)-3-phosphoshikimate + Phosphate  (cytosol)
   Genes: aroA [Rv3227]

7. Chorismate synthase, EC 4.2.3.5
   5-O-(1-Carboxyvinyl)-3-phosphoshikimate -> Chorismate + Phosphate  (cytosol)
   Genes: aroF [Rv2540c]

8. Chorismate mutase, EC 5.4.99.5
   Chorismate -> Prephenate  (cytosol)
   Genes: Rv1885c or Rv0948c

9. Prephenate dehydrogenase, EC 1.3.1.12
   Nicotinamide adenine dinucleotide + Prephenate -> 3-(4-Hydroxyphenyl)pyruvate + CO2 + Nicotinamide adenine dinucleotide - reduced  (cytosol)
   Genes: tyrA [Rv3754]

10. Prephenate dehydratase, EC 4.2.1.91, 4.2.1.51
   H+ + Prephenate -> CO2 + H2O + Phenylpyruvate  (cytosol)
   Genes: pheA [Rv3838c]

11. Anthranilate synthase, EC 4.1.3.27
   Chorismate + L-Glutamine -> Anthranilate + L-Glutamate + H+ + Pyruvate  (cytosol)
   Genes: trpE [Rv1609]

12. Anthranilate phosphoribosyltransferase, EC 2.4.2.18
   Anthranilate + 5-Phospho-alpha-D-ribose 1-diphosphate -> Diphosphate + N-(5-Phospho-D-ribosyl)anthranilate  (cytosol)
   Genes: trpD [Rv2192c]

13. Indole-3-glycerol-phosphate synthase, EC 4.1.1.48
   1-(2-Carboxyphenylamino)-1-deoxy-D-ribulose 5-phosphate + H+ -> C'-(3-Indolyl)-glycerol 3-phosphate + CO2 + H2O  (cytosol)
   Genes: trpC [Rv1611]

14. Tryptophan synthase (indoleglycerol phosphate), EC 4.2.1.20
   C'-(3-Indolyl)-glycerol 3-phosphate + L-Serine -> Glyceraldehyde 3-phosphate + H2O + L-Tryptophan  (cytosol)
   Genes: trpA [Rv1613] and trpB [Rv1612]

15. Tryptophan synthase (indoleglycerol phosphate), EC 4.1.2.8, 4.2.1.20
   C'-(3-Indolyl)-glycerol 3-phosphate -> Glyceraldehyde 3-phosphate + Indole  (cytosol)
   Genes: trpB [Rv1612] and trpA [Rv1613]

16. Tryptophan synthase (indole), EC 4.2.1.122, 4.2.1.20
   Indole + L-Serine -> H2O + L-Tryptophan  (cytosol)
   Genes: trpB [Rv1612] and trpA [Rv1613]

17. L-Phenylalanine carboxy-lyase, EC 4.1.1.53, 4.1.1.28
   H+ + L-Phenylalanine -> CO2 + Phenethylamine  (cytosol)
   Genes: Rv2531c

18. Phenethylamine oxidase, EC 1.4.3.4, 1.4.3.22, 1.4.3.21, 1.4.3.6
   H2O + O2 + Phenethylamine -> Hydrogen peroxide + Ammonium + Phenylacetaldehyde  (cytosol)

19. Aldehyde dehydrogenase (phenylacetaldehyde, NAD), EC 1.2.1.5, 1.2.1.39
   H2O + Nicotinamide adenine dinucleotide + Phenylacetaldehyde -> 2 H+ + Nicotinamide adenine dinucleotide - reduced + Phenylacetic acid  (cytosol)
   Genes: aldC [Rv2858c]